L-isoleucine(out) + ATP + H2O = L-isoleucine(in) + ADP + phosphate + H(+)
Rhea reaction RHEA:29819

Left side:
- L-isoleucine [L-isoleucine zwitterion] (outside): CHEBI:58045; formula C6H13NO2, charge 0; SMILES CC[C@H](C)[C@H]([NH3+])C(=O)[O-]
- ATP [ATP(4−)]: CHEBI:30616; formula C10H12N5O13P3, charge -4; SMILES Nc1ncnc2c1ncn2[C@@H]1O[C@H](COP(=O)([O-])OP(=O)([O-])OP(=O)([O-])[O-])[C@@H](O)[C@H]1O
- H2O [water]: CHEBI:15377; formula H2O, charge 0; SMILES O
Right side:
- L-isoleucine [L-isoleucine zwitterion] (inside): CHEBI:58045; formula C6H13NO2, charge 0; SMILES CC[C@H](C)[C@H]([NH3+])C(=O)[O-]
- ADP [ADP(3−)]: CHEBI:456216; formula C10H12N5O10P2, charge -3; SMILES Nc1ncnc2c1ncn2[C@@H]1O[C@H](COP(=O)([O-])OP(=O)([O-])[O-])[C@@H](O)[C@H]1O
- phosphate [hydrogenphosphate]: CHEBI:43474; formula HO4P, charge -2; SMILES O=P([O-])([O-])O
- H(+) [hydron]: CHEBI:15378; formula H, charge 1; SMILES [H+]
Reaction SMILES (left to right): CC[C@H](C)[C@H]([NH3+])C(=O)[O-].NC1=NC=NC2=C1N=CN2[C@@H]1O[C@H](COP(=O)([O-])OP(=O)([O-])OP(=O)([O-])[O-])[C@@H](O)[C@H]1O.[H]O[H]>>CC[C@H](C)[C@H]([NH3+])C(=O)[O-].NC1=NC=NC2=C1N=CN2[C@@H]1O[C@H](COP(=O)([O-])OP(=O)([O-])[O-])[C@@H](O)[C@H]1O.O=P([O-])([O-])O.[H+]
Status: approved, transport across a membrane, chemically balanced.
Cross-references: EcoCyc ABC-15-RXN; MetaCyc ABC-15-RXN
